RHEA:43140: tRNA (guanine(26)-N(2))-dimethyltransferase

Enzyme classification: EC 2.1.1.216, tRNA (guanine(26)-N(2))-dimethyltransferase
Equation: guanosine(26) in tRNA + 2 S-adenosyl-L-methionine = N(2)-dimethylguanosine(26) in tRNA + 2 S-adenosyl-L-homocysteine + 2 H(+)
Left side:
- guanosine(26) in tRNA: GENERIC:10359; reactive part GMP residue (CHEBI:74269, position 26)
- 2 x S-adenosyl-L-methionine [S-adenosyl-L-methionine zwitterion]: CHEBI:59789; formula C15H23N6O5S, charge 1; SMILES C[S+](CC[C@H]([NH3+])C(=O)[O-])C[C@H]1O[C@@H](n2cnc3c(N)ncnc32)[C@H](O)[C@@H]1O
Right side:
- N(2)-dimethylguanosine(26) in tRNA: GENERIC:10360; reactive part N(2)-dimethylguanosine 5'-phosphate residue (CHEBI:74513, position 26)
- 2 x S-adenosyl-L-homocysteine [S-adenosyl-L-homocysteine zwitterion]: CHEBI:57856; formula C14H20N6O5S, charge 0; SMILES Nc1ncnc2c1ncn2[C@@H]1O[C@H](CSCC[C@H]([NH3+])C(=O)[O-])[C@@H](O)[C@H]1O
- 2 x H(+) [hydron]: CHEBI:15378; formula H, charge 1; SMILES [H+]
Reaction SMILES (left to right): *O[C@H]1[C@@H](O)[C@H](N2C=NC3=C2N=C(N)NC3=O)O[C@@H]1COP(*)(=O)[O-].C[S+](CC[C@H]([NH3+])C(=O)[O-])C[C@H]1O[C@@H](N2C=NC3=C2N=CN=C3N)[C@H](O)[C@@H]1O.C[S+](CC[C@H]([NH3+])C(=O)[O-])C[C@H]1O[C@@H](N2C=NC3=C2N=CN=C3N)[C@H](O)[C@@H]1O>>*O[C@H]1[C@@H](O)[C@H](N2C=NC3=C2N=C(N(C)C)NC3=O)O[C@@H]1COP(*)(=O)[O-].NC1=NC=NC2=C1N=CN2[C@@H]1O[C@H](CSCC[C@H]([NH3+])C(=O)[O-])[C@@H](O)[C@H]1O.NC1=NC=NC2=C1N=CN2[C@@H]1O[C@H](CSCC[C@H]([NH3+])C(=O)[O-])[C@@H](O)[C@H]1O.[H+].[H+]
Status: approved, chemically balanced.
Gene Ontology function: GO:0160104 tRNA (guanine(26)-N2)-dimethyltransferase activity
Cross-references: MetaCyc RXN-12377

Enzymes curated in Swiss-Prot (61 proteins, 60 organisms):
- Arabidopsis thaliana (Mouse-ear cress): At5g15810, tRNA (guanine(26)-N(2))-dimethyltransferase 1 (Q9LFU5; experimental; PMID:33253256); At3g02320, tRNA (guanine(26)-N(2))-dimethyltransferase 2 (Q9SRU7; experimental; PMID:33253256)
- Drosophila melanogaster (Fruit fly): Trm1, tRNA (guanine(26)-N(2))-dimethyltransferase (Q9VK89; experimental; PMID:33253256)
- Homo sapiens (Human): TRMT1, tRNA (guanine(26)-N(2))-dimethyltransferase (Q9NXH9; experimental; PMID:10982862, PMID:28784718, PMID:37204604, PMID:39786990)
- Pyrococcus furiosus (strain ATCC 43587 / DSM 3638 / JCM 8422 / Vc1): trm1, tRNA (guanine(26)-N(2))-dimethyltransferase (P81554; experimental; PMID:10438627, PMID:9685492)
- Saccharomyces cerevisiae (strain ATCC 204508 / S288c) (Baker's yeast): TRM1, tRNA (guanine(26)-N(2))-dimethyltransferase, mitochondrial (P15565; experimental; PMID:9801306)
- Schizosaccharomyces pombe (strain 972 / ATCC 24843) (Fission yeast): trm1, tRNA (guanine(26)-N(2))-dimethyltransferase (Q9P804; experimental; PMID:37805140)
- Aeropyrum pernix (strain ATCC 700893 / DSM 11879 / JCM 9820 / NBRC 100138 / K1): trm1, tRNA (guanine(26)-N(2))-dimethyltransferase (Q9YDY7; by sequence model)
- Archaeoglobus fulgidus (strain ATCC 49558 / DSM 4304 / JCM 9628 / NBRC 100126 / VC-16): trm1, tRNA (guanine(26)-N(2))-dimethyltransferase (O29443; by sequence model)
- Caenorhabditis elegans: trm-1, tRNA (guanine(26)-N(2))-dimethyltransferase (Q23270; curator inference; PMID:10048958)
- Encephalitozoon cuniculi (strain GB-M1) (Microsporidian parasite): TRM1, tRNA (guanine(26)-N(2))-dimethyltransferase (Q8SR99; by sequence model)
- Haloarcula marismortui (strain ATCC 43049 / DSM 3752 / JCM 8966 / VKM B-1809) (Halobacterium marismortui): trm1, tRNA (guanine(26)-N(2))-dimethyltransferase (Q5UYV8; by sequence model)
- Halobacterium salinarum (strain ATCC 29341 / DSM 671 / R1): trm1, tRNA (guanine(26)-N(2))-dimethyltransferase (B0R713; by sequence model)
- Halobacterium salinarum (strain ATCC 700922 / JCM 11081 / NRC-1) (Halobacterium halobium): trm1, tRNA (guanine(26)-N(2))-dimethyltransferase (P57705; by sequence model)
- Haloquadratum walsbyi (strain DSM 16790 / HBSQ001): trm1, tRNA (guanine(26)-N(2))-dimethyltransferase (Q18EA0; by sequence model)
- Halorubrum lacusprofundi (strain ATCC 49239 / DSM 5036 / JCM 8891 / ACAM 34): trm1, tRNA (guanine(26)-N(2))-dimethyltransferase (B9LSI7; by sequence model)
- Metallosphaera sedula (strain ATCC 51363 / DSM 5348 / JCM 9185 / NBRC 15509 / TH2): trm1, tRNA (guanine(26)-N(2))-dimethyltransferase (A4YHH9; by sequence model)
- Methanobrevibacter smithii (strain ATCC 35061 / DSM 861 / OCM 144 / PS): trm1, tRNA (guanine(26)-N(2))-dimethyltransferase (A5UM08; by sequence model)
- Methanocaldococcus jannaschii (strain ATCC 43067 / DSM 2661 / JAL-1 / JCM 10045 / NBRC 100440) (Methanococcus jannaschii): trm1, tRNA (guanine(26)-N(2))-dimethyltransferase (Q58356; by sequence model)
- Methanococcoides burtonii (strain DSM 6242 / NBRC 107633 / OCM 468 / ACE-M): trm1, tRNA (guanine(26)-N(2))-dimethyltransferase (Q12Y46; by sequence model)
- Methanococcus aeolicus (strain ATCC BAA-1280 / DSM 17508 / OCM 812 / Nankai-3): trm1, tRNA (guanine(26)-N(2))-dimethyltransferase (A6UUN6; by sequence model)
- Methanococcus maripaludis (Methanococcus deltae): trm1, tRNA (guanine(26)-N(2))-dimethyltransferase (P0CW64; by sequence model)
- Methanococcus maripaludis (strain C5 / ATCC BAA-1333): trm1, tRNA (guanine(26)-N(2))-dimethyltransferase (A4FZY5; by sequence model)
- Methanococcus maripaludis (strain C6 / ATCC BAA-1332): trm1, tRNA (guanine(26)-N(2))-dimethyltransferase (A9A871; by sequence model)
- Methanococcus maripaludis (strain C7 / ATCC BAA-1331): trm1, tRNA (guanine(26)-N(2))-dimethyltransferase (A6VIL5; by sequence model)
- Methanococcus maripaludis (strain DSM 14266 / JCM 13030 / NBRC 101832 / S2 / LL): trm1, tRNA (guanine(26)-N(2))-dimethyltransferase (P0CW65; by sequence model)
- Methanocorpusculum labreanum (strain ATCC 43576 / DSM 4855 / Z): trm1, tRNA (guanine(26)-N(2))-dimethyltransferase (A2SRK9; by sequence model)
- Methanoculleus marisnigri (strain ATCC 35101 / DSM 1498 / JR1): trm1, tRNA (guanine(26)-N(2))-dimethyltransferase (A3CW75; by sequence model)
- Methanopyrus kandleri (strain AV19 / DSM 6324 / JCM 9639 / NBRC 100938): trm1, tRNA (guanine(26)-N(2))-dimethyltransferase (Q8TYY7; by sequence model)
- Methanoregula boonei (strain DSM 21154 / JCM 14090 / 6A8): trm1, tRNA (guanine(26)-N(2))-dimethyltransferase (A7I9E9; by sequence model)
- Methanosarcina acetivorans (strain ATCC 35395 / DSM 2834 / JCM 12185 / C2A): trm1, tRNA (guanine(26)-N(2))-dimethyltransferase (Q8TGX6; by sequence model)
- Methanosarcina barkeri (strain Fusaro / DSM 804): trm1, tRNA (guanine(26)-N(2))-dimethyltransferase (Q466T6; by sequence model)
- Methanosarcina mazei (strain ATCC BAA-159 / DSM 3647 / Goe1 / Go1 / JCM 11833 / OCM 88) (Methanosarcina frisia): trm1, tRNA (guanine(26)-N(2))-dimethyltransferase (Q8PU28; by sequence model)
- Methanosphaera stadtmanae (strain ATCC 43021 / DSM 3091 / JCM 11832 / MCB-3): trm1, tRNA (guanine(26)-N(2))-dimethyltransferase (Q2NI56; by sequence model)
- Methanosphaerula palustris (strain ATCC BAA-1556 / DSM 19958 / E1-9c): trm1, tRNA (guanine(26)-N(2))-dimethyltransferase (B8GF12; by sequence model)
- Methanospirillum hungatei JF-1 (strain ATCC 27890 / DSM 864 / NBRC 100397 / JF-1): trm1, tRNA (guanine(26)-N(2))-dimethyltransferase (Q2FN43; by sequence model)
- Methanothermobacter thermautotrophicus (strain ATCC 29096 / DSM 1053 / JCM 10044 / NBRC 100330 / Delta H) (Methanobacterium thermoautotrophicum): trm1, tRNA (guanine(26)-N(2))-dimethyltransferase (O27258; by sequence model)
- Mus musculus (Mouse): Trmt1, tRNA (guanine(26)-N(2))-dimethyltransferase (Q3TX08; by sequence model)
- Natronomonas pharaonis (strain ATCC 35678 / DSM 2160 / CIP 103997 / JCM 8858 / NBRC 14720 / NCIMB 2260 / Gabara) (Halobacterium pharaonis): trm1, tRNA (guanine(26)-N(2))-dimethyltransferase (Q3IUJ2; by sequence model)
- Pyrobaculum aerophilum (strain ATCC 51768 / DSM 7523 / JCM 9630 / CIP 104966 / NBRC 100827 / IM2): trm1, tRNA (guanine(26)-N(2))-dimethyltransferase (Q8ZWT5; by sequence model)
- Pyrobaculum arsenaticum (strain DSM 13514 / JCM 11321 / PZ6): trm1, tRNA (guanine(26)-N(2))-dimethyltransferase (A4WMB7; by sequence model)
- Pyrobaculum calidifontis (strain DSM 21063 / JCM 11548 / VA1): trm1, tRNA (guanine(26)-N(2))-dimethyltransferase (A3MTQ5; by sequence model)
- Pyrobaculum islandicum (strain DSM 4184 / JCM 9189 / GEO3): trm1, tRNA (guanine(26)-N(2))-dimethyltransferase (A1RV26; by sequence model)
- Pyrobaculum neutrophilum (strain DSM 2338 / JCM 9278 / NBRC 100436 / V24Sta) (Thermoproteus neutrophilus): trm1, tRNA (guanine(26)-N(2))-dimethyltransferase (B1YCV9; by sequence model)
- Pyrococcus abyssi (strain GE5 / Orsay): trm1, tRNA (guanine(26)-N(2))-dimethyltransferase (Q9V1P3; by sequence model)
- Pyrococcus horikoshii (strain ATCC 700860 / DSM 12428 / JCM 9974 / NBRC 100139 / OT-3): trm1, tRNA (guanine(26)-N(2))-dimethyltransferase (O59493; by sequence model)
- Pyrococcus woesei: trm1, tRNA (guanine(26)-N(2))-dimethyltransferase (P20300; by sequence model)
- Saccharolobus islandicus (strain L.S.2.15 / Lassen #1) (Sulfolobus islandicus): trm1, tRNA (guanine(26)-N(2))-dimethyltransferase (C3MPR5; by sequence model)
- Saccharolobus islandicus (strain M.14.25 / Kamchatka #1) (Sulfolobus islandicus): trm1, tRNA (guanine(26)-N(2))-dimethyltransferase (C3MYQ9; by sequence model)
- Saccharolobus islandicus (strain M.16.27) (Sulfolobus islandicus): trm1, tRNA (guanine(26)-N(2))-dimethyltransferase (C3N5E1; by sequence model)
- Saccharolobus islandicus (strain M.16.4 / Kamchatka #3) (Sulfolobus islandicus): trm1, tRNA (guanine(26)-N(2))-dimethyltransferase (C4KH07; by sequence model)
- Saccharolobus islandicus (strain Y.G.57.14 / Yellowstone #1) (Sulfolobus islandicus): trm1, tRNA (guanine(26)-N(2))-dimethyltransferase (C3NDZ5; by sequence model)
- Saccharolobus islandicus (strain Y.N.15.51 / Yellowstone #2) (Sulfolobus islandicus): trm1, tRNA (guanine(26)-N(2))-dimethyltransferase (C3NHQ8; by sequence model)
- Saccharolobus solfataricus (strain ATCC 35092 / DSM 1617 / JCM 11322 / P2) (Sulfolobus solfataricus): trm1, tRNA (guanine(26)-N(2))-dimethyltransferase (Q97ZH0; by sequence model)
- Sulfolobus acidocaldarius (strain ATCC 33909 / DSM 639 / JCM 8929 / NBRC 15157 / NCIMB 11770): trm1, tRNA (guanine(26)-N(2))-dimethyltransferase (Q4J947; by sequence model)
- Sulfurisphaera tokodaii (strain DSM 16993 / JCM 10545 / NBRC 100140 / 7) (Sulfolobus tokodaii): trm1, tRNA (guanine(26)-N(2))-dimethyltransferase (Q971V9; by sequence model)
- Thermococcus gammatolerans (strain DSM 15229 / JCM 11827 / EJ3): trm1, tRNA (guanine(26)-N(2))-dimethyltransferase (C5A6N2; by sequence model)
- Thermococcus kodakarensis (strain ATCC BAA-918 / JCM 12380 / KOD1) (Pyrococcus kodakaraensis (strain KOD1)): trm1, tRNA (guanine(26)-N(2))-dimethyltransferase (Q5JIB3; by sequence model)
- Thermococcus onnurineus (strain NA1): trm1, tRNA (guanine(26)-N(2))-dimethyltransferase (B6YUU9; by sequence model)
- Thermoplasma acidophilum (strain ATCC 25905 / DSM 1728 / JCM 9062 / NBRC 15155 / AMRC-C165): trm1, tRNA (guanine(26)-N(2))-dimethyltransferase (P57706; by sequence model)
- Thermoplasma volcanium (strain ATCC 51530 / DSM 4299 / JCM 9571 / NBRC 15438 / GSS1): trm1, tRNA (guanine(26)-N(2))-dimethyltransferase (Q97AR2; by sequence model)

Literature: PMID:9685492, PMID:10438627
